Organism: Acaryochloris marina (strain MBIC 11017)

Sub-pathway: 1,4-dihydroxy-2-naphthoate from chorismate
Step 2 of 7: 2-succinyl-5-enolpyruvyl-6-hydroxy-3-cyclohexene-1-carboxylate synthase, gene menD (AM1_1108), UniProt B0C1Y1, EC 2.2.1.9
  isochorismate + 2-oxoglutarate + H(+) = 5-enolpyruvoyl-6-hydroxy-2-succinyl-cyclohex-3-ene-1-carboxylate + CO2 [RHEA:25593]
  Cofactors: Mg(2+), Mn(2+), thiamine diphosphate
  Evidence for the pathway: by sequence model
Step 7 of 7: 1,4-dihydroxy-2-naphthoyl-CoA hydrolase, gene AM1_3146, UniProt B0CEN8, EC 3.1.2.28
  1,4-dihydroxy-2-naphthoyl-CoA + H2O = 1,4-dihydroxy-2-naphthoate + CoA + H(+) [RHEA:26309]
  Evidence for the pathway: by sequence model

Pathway: 1,4-dihydroxy-2-naphthoate biosynthesis (quinol/quinone metabolism) in Acaryochloris marina (strain MBIC 11017).
